PDGFRB: innate immunity interactions
Curated in InnateDB. Organism: Homo sapiens.

SLC9A3R1 (NHERF) physically associates with PDGFRB (physical association). x-ray crystallography, PMID 11882663